Pathway figure: This workflow gives an indication of the many considerations which should be accounted for when selecting the most appropriate animal in which to model a particular disease
Paper: Bridging the gap: large animal models in neurodegenerative research. S. L. Eaton, et al. Mamm Genome. 2017;28(7):324-337. PMC5569151, F1

Caption: This workflow gives an indication of the many considerations which should be accounted for when selecting the most appropriate animal in which to model a particular disease. The top priority should be to select a model that recapitulates the condition in its entirety; however, these are rare and often the price of carrying out such experiments can be prohibitive. The green arrows indicate the positive decisions and possible outcomes, with the red arrows representing a pathway which has been rejected and the blue arrows indicating alterative models
